Curated chemical-gene interactions, Comparative Toxicogenomics Database
Organism: Cricetulus griseus

The compound results in increased activity of protein:
- MMP9 (PMID 18539131)

Interactions in context:
- 1-Butanol inhibits the reaction [the compound results in increased phosphorylation of and results in increased activity of MAPK1 protein] (PMID 17461971)
- the compound results in increased phosphorylation of and results in increased activity of MAPK1 protein (PMID 17461971)
- 1-Butanol inhibits the reaction [the compound results in increased phosphorylation of and results in increased activity of MAPK3 protein] (PMID 17461971)
- the compound results in increased phosphorylation of and results in increased activity of MAPK3 protein (PMID 17461971)
- 1-Butanol inhibits the reaction [the compound results in increased activity of MMP9 protein] (PMID 18539131)
- SLC9A1 protein affects the reaction [the compound results in increased activity of MMP9 protein] (PMID 18539131)

Compound: Phenylephrine (MeSH D010656)
